xanthohumol
organism not stated, Comparative Toxicogenomics Database, MeSH C104536

Xanthohumol results in increased activity of protein:
- NFE2L2 (PMID 30608650)

Xanthohumol results in increased expression of protein:
- NQO1 (PMID 30608650)

Xanthohumol binds to protein:
- NR1H4 (PMID 21309576)

Effects on cell and tissue processes:
- xanthohumol results in increased AMP-activated protein kinase activity (PMID 30608650)
- xanthohumol results in increased glutathione derivative biosynthetic process (PMID 30608650)
- xanthohumol affects negative regulation of cell migration, in Endothelial Cells (PMID 23503627)
- xanthohumol results in increased negative regulation of I-kappaB kinase/NF-kappaB signaling (PMID 30608650)
